iECSF_1327: Aromatic Acid Breakdown
Organism: Escherichia coli SE15
1 reaction and 4 genes.

1. Phenylacetic acid transport via outer membrane porin
   Phenylacetic acid [extracellular space] ⇌ Phenylacetic acid [periplasm]
   Genes: ECSF_0244 or ECSF_0850 or ECSF_1329 or ECSF_2097